A compound

Properties:
  Formula: C36H48N7O20P3S
  Exact mass: 1023.1888
  Mol weight: 1023.79

Reactions:
  Naphthyl-2-methylene-succinyl-CoA + H2O <=> this compound (R06906, EC 4.2.1.-)
  this compound <=> Naphthyl-2-oxomethyl-succinyl-CoA + 2 H+ (R06907, EC 1.1.-.-)

Pathways:
  Naphthalene degradation (map00626)
  Microbial metabolism in diverse environments (map01120)
  Degradation of aromatic compounds (map01220)

Name of this compound: Naphthyl-2-hydroxymethyl-succinyl CoA
KEGG compound C14118

Cross-references:
  PubChem: 854354
  ChEBI: 34882
  J-GLOBAL: J2.788.027D
